# CCDC9B
Organism: Homo sapiens
Identifier: Q6ZUT6
Protein name: Coiled-coil domain-containing protein 9B

Regulation collected from pathway and interaction resources:
1. CREB1 (Cyclic AMP-responsive element-binding protein 1) activates CCDC9B [SPIKE; PMID 20864035]
2. AR (Androgen receptor) regulates transcription of CCDC9B [HTRIdb; PMID 20610535]

Intercellular roles and location: intracellular, transmembrane, transmembrane predicted